MNXR198020: dTDP-L-rhamnose:alpha-D-galactosyl-diphosphoundecaprenol L-rhamnosyltransferase

Reaction: dTDP-beta-L-rhamnose + alpha-D-galactosyl-di-trans,octa-cis-undecaprenyl diphosphate = dTDP + H(+) + alpha-L-rhamnosyl-(1->3)-alpha-D-galactosyl-1-diphospho-di-trans,octa-cis-undecaprenol
Mass and charge balanced.
Compounds:
- dTDP-beta-L-rhamnose (MNXM1106112; chebi:57510), C16H24N2O15P2, charge -2, SMILES CC1=CN([C@H]2C[C@H](O)[C@@H](COP(=O)([O-])OP(=O)([O-])O[C@H]3O[C@@H](C)[C@H](O)[C@@H](O)[C@H]3O)O2)C(=O)NC1=O
- alpha-D-galactosyl-di-trans,octa-cis-undecaprenyl diphosphate (MNXM1371467; chebi:138733), C61H100O12P2, charge -2, SMILES CC(C)=CCC/C(C)=C/CC/C(C)=C/CC/C(C)=C\CC/C(C)=C\CC/C(C)=C\CC/C(C)=C\CC/C(C)=C\CC/C(C)=C\CC/C(C)=C\CC/C(C)=C\COP(=O)([O-])OP(=O)([O-])O[C@H]1O[C@H](CO)[C@H](O)[C@H](O)[C@H]1O
- dTDP (MNXM152; chebi:58369), C10H13N2O11P2, charge -3, SMILES CC1=CN([C@H]2C[C@H](O)[C@@H](COP(=O)([O-])OP(=O)([O-])[O-])O2)C(=O)NC1=O
- H(+) (MNXM1; mnx:PROTON), H, charge 1, SMILES [H+]
- alpha-L-rhamnosyl-(1->3)-alpha-D-galactosyl-1-diphospho-di-trans,octa-cis-undecaprenol (MNXM7059; chebi:167467), C67H110O16P2, charge -2, SMILES CC(C)=CCC/C(C)=C/CC/C(C)=C/CC/C(C)=C\CC/C(C)=C\CC/C(C)=C\CC/C(C)=C\CC/C(C)=C\CC/C(C)=C\CC/C(C)=C\CC/C(C)=C\COP(=O)([O-])OP(=O)([O-])O[C@H]1O[C@H](CO)[C@H](O)[C@H](O[C@@H]2O[C@@H](C)[C@H](O)[C@@H](O)[C@H]2O)[C@H]1O
EC numbers: 2.4.1.-; 2.4.1.377 (dTDP-Rha:alpha-D-Gal-diphosphoundecaprenol alpha-1,3-rhamnosyltransferase)

The same reaction in each source database:
- Rhea 66952: alpha-D-galactosyl-di-trans,octa-cis-undecaprenyl diphosphate + dTDP-beta-L-rhamnose = alpha-L-rhamnosyl-(1->3)-alpha-D-galactosyl-1-diphospho-di-trans,octa-cis-undecaprenol + dTDP + H(+)
- ModelSEED rxn14115 (dTDP-L-rhamnose:alpha-D-galactosyl-diphosphoundecaprenol L-rhamnosyltransferase; R08857; dTDP-L-rhamnose:alpha-D-galactosyl-diphosphoundecaprenolL-rhamnosyltransferase): dTDP-rhamnose + alpha-D-Galactosyl-diphosphoundecaprenol = dTDP + alpha-L-Rhamnosyl-(1->3)-alpha-D-galactosyl-diphosphoundecaprenol
